D-Sorbitol(D-Glucitol) and L-Sorbose Utilization

A scenario is the conversion of a defined substrate into a defined product. Each reaction list is pooled over the scenarios named above it and their alternative paths, so a single conversion may use only some of its reactions.

Scenarios: Sorbitol6P to Fructose6P; Sorbose1P to Fructose6P
  NADPH + H+ + L-Sorbose 1P <=> NADP + D-glucitol 6-phosphate (EC 1.1.1.-)
  NAD + D-glucitol 6-phosphate <=> NADH + H+ + D-fructose-6-phosphate (EC 1.1.1.140)